Possible Homo sapiens genes, matched automatically to the figure's text: HGF, ELK1, POMP, MUC20

Caption: Schematic diagram of the MUC20/c‐MET/ERK/ELK1/POMP signal transduction pathway. Mantle cell lymphoma (MCL) cells expressing low MUC20 levels have high c‐Met/ERK/ELK1/POMP activity and high proteasome content and are therefore resistant to proteasome inhibitors
Paper: Mucin 20 modulates proteasome capacity through c‐Met signalling to increase carfilzomib sensitivity in mantle cell lymphoma. Xiaobin Wang, et al. J Cell Mol Med. 2021 Nov;25(21):10164-10174. PMC8572801, F7
Pathway figure: Mucin 20 modulates proteasome capacity through c‐Met signalling to increase carfilzomib sensitivity in mantle cell lymphoma
